Organism: Homo sapiens
Type: enzyme
EC: 4.2.3.-
General function: Involved in catalytic activity
Specific function: Acts as a catabolic phospho-lyase on both gamma- and beta-phosphorylated substrates. Degrades O-phospho-threonine (PThr) to alpha-ketobutyrate, ammonia and phosphate
Domains: PALP (PF00291)

## Associated metabolites
Pyridoxal 5'-phosphate

## Gene Ontology
Function: pyridoxal phosphate binding; cofactor binding; binding; catalytic activity
Process: metabolic process

## References
PMID 14702039, PMID 15815621, PMID 15489334

Protein: Threonine synthase-like 2 (gene THNSL2, UniProt Q86YJ6, HMDBP08976, locus 2p11.2); also called TSH2